A KEGG ortholog group

Functional classification
* KEGG Orthology (KO) > Brite Hierarchies > Protein families: genetic information processing > Transcription factors
* Transcription factors > Eukaryotic type > Helix-turn-helix > Homeo domain ANTP: HOXL

Name of this ortholog: homeobox protein HoxB/C/D8
KEGG ortholog K09308
Symbol: HOX_8

Genes in model organisms
* Homo sapiens (human): HOXB8, HOXC8, HOXD8
* Mus musculus (house mouse): Hoxb8, Hoxc8, Hoxd8
* Rattus norvegicus (rat): Hoxd8, Hoxb8, Hoxc8
* Danio rerio (zebrafish): hoxb8a, hoxb8b, hoxc8a

References
* Giampaolo A et al. Differential expression of human HOX-2 genes along the anterior-posterior axis in embryonic central nervous system. Differentiation 40:191-7 (1989) PMID:2570724
* Flagiello D et al. Distinct patterns of all-trans retinoic acid dependent expression of HOXB and HOXC homeogenes in human embryonal and small-cell lung carcinoma cell lines. FEBS Lett 415:263-7 (1997) PMID:9357979
* Oliver G et al. Complementary homeo protein gradients in developing limb buds. Genes Dev 3:641-50 (1989) PMID:2568311
